Regulon: lrp regulon
Organism: Corynebacterium glutamicum ATCC 13032
Source: Abasy Atlas
Regulator gene: cg0313

Activated targets (3):
- lrp (cg0313), leucine responsive regulator: strong evidence
- brnF (cg0314), branched chain amino acid exporter, large subunit: strong evidence
- brnE (cg0315), branched chain amino acid exporter, small subunit: strong evidence
